A drug

## Properties
- Formula: C14H10Cl2NO2. Na
- Exact mass: 316.9986
- Mol weight: 318.13

## Efficacy
- Anti-inflammatory, COX inhibitor

## Targets
- PTGS1 (COX1)
- PTGS2 (COX2)

## Pathways of the targets
- Arachidonic acid metabolism (hsa00590)

## Class
- Anti-inflammatory
- DG01504  Nonsteroidal anti-inflammatory drug (NSAID)
- DG01911  Anti-inflammatory drug, fenamic acid derivatives

Name of this drug: Meclofenamate sodium
KEGG drug D08162
Also called: Meclomen (TN)

## Classification
- Anatomical Therapeutic Chemical (ATC) classification > M MUSCULO-SKELETAL SYSTEM > M01 ANTIINFLAMMATORY AND ANTIRHEUMATIC PRODUCTS > M01A ANTIINFLAMMATORY AND ANTIRHEUMATIC PRODUCTS, NON-STEROIDS > M01AG Fenamates > M01AG04 Meclofenamic acid
- Anatomical Therapeutic Chemical (ATC) classification > M MUSCULO-SKELETAL SYSTEM > M02 TOPICAL PRODUCTS FOR JOINT AND MUSCULAR PAIN > M02A TOPICAL PRODUCTS FOR JOINT AND MUSCULAR PAIN > M02AA Antiinflammatory preparations, non-steroids for topical use > M02AA18 Meclofenamic acid
- Drug groups > Anti-inflammatory > DG01504  Nonsteroidal anti-inflammatory drug (NSAID) > DG01911  Anti-inflammatory drug, fenamic acid derivatives > DG00758  Meclofenamic acid
- Target-based classification of drugs > Enzymes > Oxidoreductases (EC1) > Prostaglandin synthase > PTGS1 (COX1)
- Target-based classification of drugs > Enzymes > Oxidoreductases (EC1) > Prostaglandin synthase > PTGS2 (COX2)

## Comment
- Fenamic acid derivative
- Nonsteroidal anti-inflammatory drug (NSAID)
- Same as: C02996
- ATC code: M01AG04 M02AA18
- Chemical structure group: DG00758
- Product (DG00758): D00169<US>

## Cross-references
- CAS: 6385-02-0
- PubChem: 96024852
- ChEBI: 6711
- LigandBox: D08162
- NIKKAJI: J8.403D
